A KEGG ortholog group

Pathways
- Cationic antimicrobial peptide (CAMP) resistance (map01503)
- Two-component system (map02020)

Functional classification
- KEGG Orthology (KO) > Brite Hierarchies > Protein families: signaling and cellular processes > Two-component system
- Two-component system > OmpR family > BasS-BasR (antimicrobial peptide resistance)

The ortholog described above: two-component system, OmpR family, response regulator BasR
KEGG ortholog K07771
Symbol: basR

Genes in model organisms
- Escherichia coli K-12 MG1655: basR

Cross-references
- COG: COG0745
- GO: 0000156

References
- Yamamoto K et al. Functional characterization in vitro of all two-component signal transduction systems from Escherichia coli. J Biol Chem 280:1448-56 (2005) doi:10.1074/jbc.M410104200
